MNXR175323: paraoxonase

Reaction: acetate (MNXM26) + Aryl-Alcohol (MNXM491612) = a phenyl acetate (MNXM589137) + H2O (WATER)
Not balanced or not checked.
Compounds:
- acetate (MNXM26; chebi:30089), C2H3O2, charge -1, SMILES CC(=O)[O-]
- Aryl-Alcohol (MNXM491612; seedM:cpd22398), HO*, charge 0, SMILES [*]O[H]
- a phenyl acetate (MNXM589137; chebi:140310), C8H3O2*5, charge 0, SMILES [*]C1=C([*])C([*])=C(OC(C)=O)C([*])=C1[*]
- H2O (WATER; mnx:WATER), H2O, charge 0, SMILES [H]O[H]
EC numbers: 3.1.1.2 (arylesterase)

The same reaction in each source database:
- ModelSEED rxn19201 (paraoxonase; A-esterase; ARYLESTERASE-RXN.c; aromatic esterase; aryl-ester hydrolase; arylesterase): H2O + Phenyl-Acetates = Acetate + H+ + Aryl-Alcohol
